Relations of Homo sapiens S(8)-aminomethyldihydrolipoylprotein in Recon X, through Pathway Commons
The pairs below are inferred automatically from reactions and complexes. Any citations are for those, not for the pair itself.

S(8)-aminomethyldihydrolipoylprotein is produced from glycine [PMID 15355973]; lipoylprotein [PMID 15355973].
S(8)-aminomethyldihydrolipoylprotein is used to produce (6R)-5,10-methylenetetrahydrofolate(2-) [PMID 15355973]; ammonium [PMID 15355973]; dihydrolipoylprotein [PMID 15355973]; glycine [PMID 15355973]; lipoylprotein [PMID 15355973].
S(8)-aminomethyldihydrolipoylprotein reacts with (6S)-5,6,7,8-tetrahydrofolate(2-) [PMID 15355973]; carbon dioxide [PMID 15355973].